Reaction: N-Acetylgalactosamine (MNXM164782) = H2O (WATER)
Not balanced or not checked.

The same reaction in each source database:
- ModelSEED: H2O = GalNAc

Names: hyaluronoglucosaminidase
EC numbers: 3.2.1.35 (hyaluronoglucosaminidase)
Source identifiers: ModelSEED rxn07615
MetaNetX MNXR135642
